Curated chemical-gene interactions, Comparative Toxicogenomics Database (part 2 of 2)
Organism: Rattus norvegicus

- the compound inhibits the reaction [aluminum phosphide results in decreased cytochrome-c oxidase activity], in Heart, Mitochondria (PMID 34139304)
- the compound inhibits the reaction [Allura Red AC Dye results in decreased dendrite extension], in Prefrontal Cortex, Neurons, Dendrites (PMID 30031538)
- the compound inhibits the reaction [Allura Red AC Dye results in decreased dendritic spine development], in Prefrontal Cortex, Neurons, Dendritic Spines (PMID 30031538)
- the compound inhibits the reaction [[aluminum phosphide results in increased detection of oxidative stress] which results in increased abundance of Malondialdehyde], in Heart (PMID 34139304)
- the compound inhibits the reaction [[aluminum phosphide results in increased detection of oxidative stress] which results in increased abundance of Reactive Oxygen Species], in Heart (PMID 34139304)
- the compound inhibits the reaction [[Paraquat co-treated with Maneb] results in decreased endoplasmic reticulum organization], in Hippocampus, Neurons, Endoplasmic Reticulum (PMID 33368748)
- [the compound co-treated with coenzyme Q10] inhibits the reaction [Chlorpromazine results in decreased estradiol 17-beta-dehydrogenase activity], in Testis (PMID 33548410)
- [the compound co-treated with coenzyme Q10] results in increased estradiol 17-beta-dehydrogenase activity, in Testis (PMID 33548410)
- the compound inhibits the reaction [Chlorpromazine results in decreased estradiol 17-beta-dehydrogenase activity], in Testis (PMID 33548410)
- the compound inhibits the reaction [[cyhalothrin affects estrogen metabolic process] which results in decreased abundance of Estradiol] (PMID 29506456)
- the compound inhibits the reaction [Sodium Glutamate results in increased fat pad development], in Retroperitoneal Space (PMID 26092479)
- the compound inhibits the reaction [Sodium Glutamate results in increased fat pad development], in Intra-Abdominal Fat (PMID 26092479)
- the compound inhibits the reaction [Sodium Glutamate results in increased fat pad development], in Gonads (PMID 26092479)
- [the compound affects fatty acid derivative metabolic process] which results in decreased abundance of F2-Isoprostanes, in Muscle, Skeletal (PMID 19423840)
- the compound inhibits the reaction [Allura Red AC Dye results in decreased glial cell development], in Prefrontal Cortex, Neuroglia (PMID 30031538)
- the compound inhibits the reaction [Alloxan affects glucose homeostasis], in Blood (PMID 23092809)
- the compound inhibits the reaction [9,10-Dimethyl-1,2-benzanthracene results in decreased glucuronosyltransferase activity], in Breast (PMID 27091720)
- the compound inhibits the reaction [Nandrolone Decanoate results in decreased glutathione biosynthetic process], in Testis (PMID 25542992)
- the compound inhibits the reaction [[Phenytoin co-treated with Phenobarbital] results in decreased glutathione biosynthetic process], in Hepatocytes (PMID 24493665)
- the compound inhibits the reaction [potassium bromate results in decreased glutathione biosynthetic process], in Erythrocytes (PMID 25213677)
- the compound inhibits the reaction [potassium bromate results in decreased glutathione biosynthetic process], in Plasma (PMID 25213677)
- [the compound binds to Zinc] inhibits the reaction [Doxorubicin results in increased glutathione metabolic process], in Liver (PMID 26335259)
- [the compound binds to Zinc] inhibits the reaction [[Doxorubicin results in increased glutathione metabolic process] which results in decreased abundance of Glutathione], in Liver (PMID 26335259)
- [the compound co-treated with Zinc Acetate] inhibits the reaction [Doxorubicin results in increased glutathione metabolic process], in Liver (PMID 26335259)
- [the compound co-treated with Zinc Acetate] inhibits the reaction [[Doxorubicin results in increased glutathione metabolic process] which results in decreased abundance of Glutathione], in Liver (PMID 26335259)
- the compound inhibits the reaction [Doxorubicin results in increased glutathione metabolic process], in Liver (PMID 26335259)
- the compound inhibits the reaction [[Doxorubicin results in increased glutathione metabolic process] which results in decreased abundance of Glutathione], in Liver (PMID 26335259)
- the compound inhibits the reaction [Malathion results in increased glutathione metabolic process], in Blood (PMID 28987951)
- the compound inhibits the reaction [Malathion results in increased glutathione metabolic process], in Liver (PMID 28987951)
- the compound inhibits the reaction [Malathion results in increased glutathione metabolic process], in Testis (PMID 28987951)
- the compound inhibits the reaction [Malathion results in increased glutathione metabolic process], in Brain (PMID 28987951)
- the compound inhibits the reaction [Malathion results in increased glutathione metabolic process], in Kidney (PMID 28987951)
- the compound inhibits the reaction [[Malathion results in increased glutathione metabolic process] which results in decreased abundance of Glutathione], in Blood (PMID 28987951)
- the compound inhibits the reaction [[Malathion results in increased glutathione metabolic process] which results in decreased abundance of Glutathione], in Liver (PMID 28987951)
- the compound inhibits the reaction [[Malathion results in increased glutathione metabolic process] which results in decreased abundance of Glutathione], in Testis (PMID 28987951)
- the compound inhibits the reaction [[Malathion results in increased glutathione metabolic process] which results in decreased abundance of Glutathione], in Brain (PMID 28987951)
- the compound inhibits the reaction [[Malathion results in increased glutathione metabolic process] which results in decreased abundance of Glutathione], in Kidney (PMID 28987951)
- the compound inhibits the reaction [sodium arsenite affects glutathione metabolic process], in Kidney (PMID 19672740)
- the compound inhibits the reaction [potassium bromate results in decreased glutathione peroxidase activity], in Erythrocytes (PMID 25213677)
- the compound inhibits the reaction [potassium bromate results in decreased glutathione peroxidase activity], in Plasma (PMID 25213677)
- the compound inhibits the reaction [9,10-Dimethyl-1,2-benzanthracene results in decreased glutathione transferase activity], in Breast (PMID 27091720)
- the compound inhibits the reaction [potassium bromate results in increased glutathione transferase activity], in Erythrocytes (PMID 25213677)
- the compound inhibits the reaction [[Paraquat co-treated with Maneb] results in decreased Golgi organization], in Hippocampus, Neurons, Golgi Apparatus (PMID 33368748)
- the compound inhibits the reaction [Sodium Fluoride affects gravitaxis] (PMID 27840156)
- the compound inhibits the reaction [Sodium Fluoride affects grooming behavior] (PMID 27840156)
- the compound results in increased hexokinase-dependent signaling, in Liver (PMID 23092809)
- the compound inhibits the reaction [9,10-Dimethyl-1,2-benzanthracene results in increased hexose biosynthetic process], in Breast (PMID 27091720)
- [ershiwuwei shanhu affects hydrocarbon metabolic process] which results in increased abundance of the compound, in Kidney (PMID 34517062)
- the compound inhibits the reaction [potassium bromate results in increased hydrogen peroxide biosynthetic process], in Erythrocytes (PMID 25213677)
- the compound inhibits the reaction [potassium bromate results in increased hydrogen peroxide biosynthetic process], in Plasma (PMID 25213677)
- the compound inhibits the reaction [Sodium Fluoride results in increased hydrogen peroxide biosynthetic process], in Hypothalamus (PMID 27840156)
- the compound inhibits the reaction [Sodium Fluoride results in increased hydrogen peroxide biosynthetic process], in Cerebrum (PMID 27840156)
- the compound inhibits the reaction [Sodium Fluoride results in increased hydrogen peroxide biosynthetic process], in Cerebellum (PMID 27840156)
- 2-(4-morpholinyl)-8-phenyl-4H-1-benzopyran-4-one inhibits the reaction [[Sodium Chloride deficiency results in increased hypotonic response] which results in increased secretion of the compound], in Hippocampus (PMID 11512036)
- 2-amino-4-(4'-hydroxyphenyl)-1,1,3-tricyanobuta-1,3-diene inhibits the reaction [[Sodium Chloride deficiency results in increased hypotonic response] which results in increased secretion of the compound], in Hippocampus (PMID 11512036)
- 4-bromophenacyl bromide inhibits the reaction [[Sodium Chloride deficiency results in increased hypotonic response] which results in increased secretion of the compound], in Hippocampus (PMID 11512036)
- 5-nitro-2-(3-phenylpropylamino)benzoic acid inhibits the reaction [[Sodium Chloride deficiency results in increased hypotonic response] which results in increased secretion of the compound], in Hippocampus (PMID 11512036)
- AG-879 inhibits the reaction [[Sodium Chloride deficiency results in increased hypotonic response] which results in increased secretion of the compound], in Hippocampus (PMID 11512036)
- Niflumic Acid inhibits the reaction [[Sodium Chloride deficiency results in increased hypotonic response] which results in increased secretion of the compound], in Hippocampus (PMID 11512036)
- [Sodium Chloride deficiency results in increased hypotonic response] which results in increased secretion of the compound, in Hippocampus (PMID 11512036)
- tyrphostin A23 inhibits the reaction [[Sodium Chloride deficiency results in increased hypotonic response] which results in increased secretion of the compound], in Hippocampus (PMID 11512036)
- Wortmannin inhibits the reaction [[Sodium Chloride deficiency results in increased hypotonic response] which results in increased secretion of the compound], in Hippocampus (PMID 11512036)
- the compound inhibits the reaction [Alloxan affects insulin metabolic process], in Plasma (PMID 23092809)
- [[the compound binds to Zinc] which co-treated with poly(N-vinylpyrrolidine)] results in decreased intrahepatic bile duct development, in Liver (PMID 27501764)
- [the compound co-treated with Zinc Acetate] results in decreased intrahepatic bile duct development, in Liver (PMID 27501764)
- [[the compound binds to Zinc] which co-treated with poly(N-vinylpyrrolidine)] results in decreased leukocyte migration involved in inflammatory response, in Liver (PMID 27501764)
- the compound inhibits the reaction [[aluminum phosphide affects lipid catabolic process] which results in increased abundance of Malondialdehyde], in Heart (PMID 34139304)
- the compound inhibits the reaction [Nandrolone Decanoate results in increased lipid catabolic process], in Testis (PMID 25542992)
- the compound inhibits the reaction [potassium bromate results in increased lipid catabolic process], in Erythrocytes (PMID 25213677)
- the compound inhibits the reaction [potassium bromate results in increased lipid catabolic process], in Plasma (PMID 25213677)
- the compound inhibits the reaction [Sodium Fluoride results in increased lipid catabolic process], in Hypothalamus (PMID 27840156)
- the compound inhibits the reaction [Sodium Fluoride results in increased lipid catabolic process], in Cerebrum (PMID 27840156)
- the compound inhibits the reaction [Sodium Fluoride results in increased lipid catabolic process], in Cerebellum (PMID 27840156)
- the compound inhibits the reaction [Sodium Glutamate results in increased lipid droplet formation], in Liver, Hepatocytes, Cytoplasm (PMID 25211138)
- [the compound binds to Zinc] inhibits the reaction [Doxorubicin results in increased lipid oxidation], in Liver (PMID 26335259)
- [the compound binds to Zinc] inhibits the reaction [[Doxorubicin results in increased lipid oxidation] which results in increased abundance of Malondialdehyde], in Liver (PMID 26335259)
- [the compound co-treated with Zinc Acetate] inhibits the reaction [Doxorubicin results in increased lipid oxidation], in Liver (PMID 26335259)
- [the compound co-treated with Zinc Acetate] inhibits the reaction [[Doxorubicin results in increased lipid oxidation] which results in increased abundance of Malondialdehyde], in Liver (PMID 26335259)
- the compound inhibits the reaction [Malathion results in increased lipid oxidation], in Blood (PMID 28987951)
- the compound inhibits the reaction [Malathion results in increased lipid oxidation], in Liver (PMID 28987951)
- the compound inhibits the reaction [Malathion results in increased lipid oxidation], in Testis (PMID 28987951)
- the compound inhibits the reaction [Malathion results in increased lipid oxidation], in Brain (PMID 28987951)
- the compound inhibits the reaction [Malathion results in increased lipid oxidation], in Kidney (PMID 28987951)
- the compound inhibits the reaction [[Malathion results in increased lipid oxidation] which results in increased abundance of Malondialdehyde], in Blood (PMID 28987951)
- the compound inhibits the reaction [[Malathion results in increased lipid oxidation] which results in increased abundance of Malondialdehyde], in Liver (PMID 28987951)
- the compound inhibits the reaction [[Malathion results in increased lipid oxidation] which results in increased abundance of Malondialdehyde], in Testis (PMID 28987951)
- the compound inhibits the reaction [[Malathion results in increased lipid oxidation] which results in increased abundance of Malondialdehyde], in Brain (PMID 28987951)
- the compound inhibits the reaction [[Malathion results in increased lipid oxidation] which results in increased abundance of Malondialdehyde], in Kidney (PMID 28987951)
- the compound inhibits the reaction [Sodium Fluoride affects locomotion involved in locomotory behavior] (PMID 27840156)
- the compound inhibits the reaction [Isotretinoin results in increased membrane lipid catabolic process], in Liver (PMID 35906876)
- the compound inhibits the reaction [sodium arsenite results in increased membrane lipid catabolic process], in Kidney (PMID 19672740)
- the compound inhibits the reaction [Allura Red AC Dye results in decreased memory], in Prefrontal Cortex (PMID 30031538)
- the compound inhibits the reaction [[Paraquat co-treated with Maneb] affects memory] (PMID 33368748)
- the compound inhibits the reaction [[Paraquat co-treated with Maneb] results in decreased mitochondrion organization], in Hippocampus, Neurons, Mitochondria (PMID 33368748)
- the compound inhibits the reaction [Sodium Fluoride affects motor behavior] (PMID 27840156)
- the compound inhibits the reaction [aluminum phosphide results in decreased NADH dehydrogenase (ubiquinone) activity], in Heart, Mitochondria (PMID 34139304)
- the compound inhibits the reaction [9,10-Dimethyl-1,2-benzanthracene results in increased NADPH-hemoprotein reductase activity], in Breast (PMID 27091720)
- the compound inhibits the reaction [aluminum phosphide results in increased necrotic cell death], in Heart (PMID 34139304)
- the compound inhibits the reaction [sodium arsenite affects negative regulation of catalase activity], in Kidney (PMID 19672740)
- the compound inhibits the reaction [hexabromocyclododecane results in increased negative regulation of cell population proliferation], in PC12 Cells (PMID 28849447)
- the compound inhibits the reaction [sodium arsenite affects negative regulation of glutathione peroxidase activity], in Kidney (PMID 19672740)
- the compound inhibits the reaction [Malathion results in increased negative regulation of superoxide dismutase activity], in Erythrocytes (PMID 28987951)
- the compound inhibits the reaction [Malathion results in increased negative regulation of superoxide dismutase activity], in Liver (PMID 28987951)
- the compound inhibits the reaction [Malathion results in increased negative regulation of superoxide dismutase activity], in Testis (PMID 28987951)
- the compound inhibits the reaction [Malathion results in increased negative regulation of superoxide dismutase activity], in Brain (PMID 28987951)
- the compound inhibits the reaction [Malathion results in increased negative regulation of superoxide dismutase activity], in Kidney (PMID 28987951)
- the compound inhibits the reaction [sodium arsenite affects negative regulation of superoxide dismutase activity], in Kidney (PMID 19672740)
- the compound inhibits the reaction [[Paraquat co-treated with Maneb] results in increased neuron death], in Hippocampus, Neurons (PMID 33368748)
- the compound inhibits the reaction [Nandrolone Decanoate results in increased nitric oxide biosynthetic process], in Testis (PMID 25542992)
- the compound inhibits the reaction [potassium bromate results in increased nitric oxide biosynthetic process], in Plasma (PMID 25213677)
- the compound inhibits the reaction [potassium bromate results in increased nitric oxide biosynthetic process], in Erythrocytes (PMID 25213677)
- the compound inhibits the reaction [cyhalothrin results in decreased oocyte growth], in Oocytes (PMID 29506456)
- the compound inhibits the reaction [cyhalothrin results in increased ovarian follicle atresia], in Ovarian Follicle (PMID 29506456)
- the compound inhibits the reaction [9,10-Dimethyl-1,2-benzanthracene results in increased oxygen binding], in Breast (PMID 27091720)
- the compound inhibits the reaction [Arsenic Trioxide affects pancreas morphogenesis], in Pancreas, Acinar Cells (PMID 30660605)
- [the compound binds to Zinc] inhibits the reaction [Doxorubicin results in increased positive regulation of apoptotic process], in Myocytes, Cardiac (PMID 26335259)
- [[the compound binds to Zinc] which co-treated with poly(N-vinylpyrrolidine)] results in decreased positive regulation of apoptotic process, in Liver (PMID 27501764)
- [the compound co-treated with Zinc Acetate] inhibits the reaction [Doxorubicin results in increased positive regulation of apoptotic process], in Myocytes, Cardiac (PMID 26335259)
- [the compound co-treated with Zinc Acetate] results in decreased positive regulation of apoptotic process, in Liver (PMID 27501764)
- the compound inhibits the reaction [Alloxan affects positive regulation of apoptotic process], in Liver (PMID 23092809)
- the compound inhibits the reaction [Doxorubicin results in increased positive regulation of apoptotic process], in Myocytes, Cardiac (PMID 26335259)
- the compound inhibits the reaction [hexabromocyclododecane results in increased positive regulation of apoptotic process], in PC12 Cells (PMID 28849447)
- the compound inhibits the reaction [sodium arsenite affects positive regulation of apoptotic process], in Kidney (PMID 19672740)
- the compound results in decreased positive regulation of apoptotic process, in Liver (PMID 27501764)
- [the compound binds to Zinc] inhibits the reaction [Doxorubicin results in increased positive regulation of cellular extravasation], in Liver, Lymphocytes (PMID 26335259)
- the compound inhibits the reaction [Alloxan results in increased positive regulation of cellular response to oxidative stress], in Liver (PMID 23092809)
- [the compound co-treated with epigallocatechin gallate co-treated with Genistein] inhibits the reaction [Carbon Tetrachloride results in decreased positive regulation of glutathione peroxidase activity], in Liver (PMID 25448286)
- [the compound binds to Zinc] inhibits the reaction [Doxorubicin results in increased positive regulation of necrotic cell death], in Hepatocytes (PMID 26335259)
- the compound affects positive regulation of phosphatidylinositol 3-kinase activity, in Liver (PMID 23092809)
- the compound affects positive regulation of protein kinase B signaling, in Liver (PMID 23092809)
- the compound inhibits the reaction [sodium arsenite affects positive regulation of reactive oxygen species biosynthetic process], in Kidney (PMID 19672740)
- the compound inhibits the reaction [Alloxan affects positive regulation of reactive oxygen species metabolic process], in Liver (PMID 23092809)
- the compound inhibits the reaction [Alloxan affects positive regulation of release of cytochrome c from mitochondria], in Liver, Mitochondria (PMID 23092809)
- [the compound binds to Zinc] inhibits the reaction [Doxorubicin results in decreased positive regulation of superoxide dismutase activity], in Liver (PMID 26335259)
- [the compound co-treated with epigallocatechin gallate co-treated with Genistein] inhibits the reaction [Carbon Tetrachloride results in decreased positive regulation of superoxide dismutase activity], in Liver (PMID 25448286)
- [the compound co-treated with Zinc Acetate] inhibits the reaction [Doxorubicin results in decreased positive regulation of superoxide dismutase activity], in Liver (PMID 26335259)
- the compound inhibits the reaction [Doxorubicin results in decreased positive regulation of superoxide dismutase activity], in Liver (PMID 26335259)
- the compound inhibits the reaction [sodium arsenite affects positive regulation of tumor necrosis factor production], in Kidney (PMID 19672740)
- the compound inhibits the reaction [[cyhalothrin affects progesterone metabolic process] which results in decreased abundance of Progesterone], in Serum (PMID 29506456)
- the compound inhibits the reaction [9,10-Dimethyl-1,2-benzanthracene results in increased protein oxidation], in Breast (PMID 27091720)
- the compound inhibits the reaction [potassium bromate results in increased protein oxidation], in Plasma (PMID 25213677)
- the compound inhibits the reaction [potassium bromate results in increased protein oxidation], in Erythrocytes (PMID 25213677)
- [the compound co-treated with coenzyme Q10] inhibits the reaction [Chlorpromazine results in decreased proton-transporting ATPase activity, rotational mechanism], in Testis (PMID 33548410)
- [the compound co-treated with coenzyme Q10] results in increased proton-transporting ATPase activity, rotational mechanism, in Testis (PMID 33548410)
- the compound inhibits the reaction [Chlorpromazine results in decreased proton-transporting ATPase activity, rotational mechanism], in Testis (PMID 33548410)
- the compound results in increased proton-transporting ATPase activity, rotational mechanism, in Testis (PMID 33548410)
- [the compound co-treated with coenzyme Q10] inhibits the reaction [Chlorpromazine results in decreased P-type sodium:potassium-exchanging transporter activity], in Testis (PMID 33548410)
- [the compound co-treated with coenzyme Q10] results in increased P-type sodium:potassium-exchanging transporter activity, in Testis (PMID 33548410)
- the compound inhibits the reaction [Chlorpromazine results in decreased P-type sodium:potassium-exchanging transporter activity], in Testis (PMID 33548410)
- the compound inhibits the reaction [[Arsenic Trioxide co-treated with Lipopolysaccharides] results in increased pyroptosis], in Pancreas, Insulin-Secreting Cells, Cell Line, Tumor (PMID 30660605)
- the compound inhibits the reaction [sodium arsenite results in increased reactive nitrogen species metabolic process], in Kidney (PMID 19672740)
- the compound inhibits the reaction [Arsenic Trioxide results in increased reactive oxygen species biosynthetic process], in Pancreas (PMID 30551535)
- the compound inhibits the reaction [sodium arsenite results in increased reactive oxygen species biosynthetic process], in Pancreas, Cell Line (PMID 30551535)
- the compound inhibits the reaction [[aluminum phosphide affects reactive oxygen species metabolic process] which results in increased abundance of Reactive Oxygen Species], in Heart (PMID 34139304)
- the compound inhibits the reaction [aluminum phosphide affects regulation of blood pressure], in Cardiovascular System (PMID 34139304)
- the compound affects regulation of fast-twitch skeletal muscle fiber contraction, in Muscle, Skeletal (PMID 19423840)
- the compound inhibits the reaction [aluminum phosphide affects regulation of heart rate], in Heart (PMID 34139304)
- [Cisplatin affects regulation of metabolic process] which results in decreased abundance of the compound, in Kidney (PMID 31926187)
- [Cisplatin affects regulation of metabolic process] which results in increased abundance of the compound, in Urine (PMID 31926187)
- the compound inhibits the reaction [aluminum phosphide affects regulation of mitochondrial membrane potential], in Heart, Mitochondria (PMID 34139304)
- the compound inhibits the reaction [[Phenytoin co-treated with Phenobarbital] affects regulation of mitochondrial membrane potential], in Hepatocytes (PMID 24493665)
- the compound inhibits the reaction [sodium arsenite affects regulation of mitochondrial membrane potential], in Pancreas, Cell Line (PMID 30551535)
- the compound inhibits the reaction [aluminum phosphide results in increased release of cytochrome c from mitochondria], in Heart (PMID 34139304)
- the compound inhibits the reaction [sodium arsenite results in increased response to oxidative stress], in Kidney (PMID 19672740)
- the compound results in decreased response to sodium arsenite, in Kidney (PMID 19672740)
- the compound inhibits the reaction [[Paraquat co-treated with Maneb] results in decreased ribosome disassembly], in Hippocampus, Neurons, Ribosomes (PMID 33368748)
- [the compound co-treated with coenzyme Q10] inhibits the reaction [Chlorpromazine results in decreased spermatogenesis], in Epididymis, Spermatozoa (PMID 33548410)
- the compound inhibits the reaction [Chlorpromazine results in decreased spermatogenesis], in Epididymis, Spermatozoa (PMID 33548410)
- [the compound co-treated with coenzyme Q10] inhibits the reaction [Chlorpromazine results in decreased sperm capacitation], in Epididymis, Spermatozoa (PMID 33548410)
- the compound inhibits the reaction [Chlorpromazine results in decreased sperm capacitation], in Epididymis, Spermatozoa (PMID 33548410)
- [the compound co-treated with coenzyme Q10] inhibits the reaction [Chlorpromazine results in decreased sperm motility], in Epididymis, Spermatozoa (PMID 33548410)
- [the compound co-treated with coenzyme Q10] results in increased sperm motility, in Epididymis, Spermatozoa (PMID 33548410)
- the compound inhibits the reaction [Chlorpromazine results in decreased sperm motility], in Epididymis, Spermatozoa (PMID 33548410)
- the compound results in increased sperm motility, in Epididymis, Spermatozoa (PMID 33548410)
- the compound inhibits the reaction [Nandrolone Decanoate results in decreased superoxide dismutase activity], in Testis (PMID 25542992)
- the compound inhibits the reaction [potassium bromate results in increased superoxide dismutase activity], in Erythrocytes (PMID 25213677)
- the compound inhibits the reaction [potassium bromate results in increased superoxide dismutase activity], in Plasma (PMID 25213677)
- the compound inhibits the reaction [Sodium Fluoride results in decreased superoxide dismutase activity], in Hypothalamus (PMID 27840156)
- the compound inhibits the reaction [Sodium Fluoride results in decreased superoxide dismutase activity], in Cerebrum (PMID 27840156)
- the compound inhibits the reaction [Sodium Fluoride results in decreased superoxide dismutase activity], in Cerebellum (PMID 27840156)
- the compound inhibits the reaction [[Paraquat co-treated with Maneb] results in decreased synapse organization], in Hippocampus, Neurons, Synapses (PMID 33368748)
- [Benzo(a)pyrene affects taurine metabolic process] which results in increased abundance of the compound, in Lung (PMID 36736873)
- [Carticaine affects taurine metabolic process] which results in increased abundance of the compound, in Schwann Cells, Cell Line, Transformed (PMID 39580065)
- [colistinmethanesulfonic acid affects taurine metabolic process] which affects the abundance of the compound, in Kidney (PMID 35189178)
- [Isoproterenol affects taurine metabolic process] which results in decreased abundance of the compound, in Heart (PMID 32924446)
- [Lidocaine affects taurine metabolic process] which results in increased abundance of the compound, in Schwann Cells, Cell Line, Transformed (PMID 39580065)
- [Propylthiouracil results in increased taurine metabolic process] which results in increased abundance of the compound, in Thyroid Gland (PMID 39441382)
- [Selenium deficiency affects taurine metabolic process] which results in decreased abundance of the compound, in Heart (PMID 38796086)
- the compound inhibits the reaction [Sodium Glutamate affects temperature homeostasis] (PMID 25211138)
- the compound inhibits the reaction [Sodium Glutamate results in increased triglyceride biosynthetic process], in Liver (PMID 26092479)
- the compound inhibits the reaction [Sodium Glutamate results in increased triglyceride biosynthetic process], in Serum (PMID 25211138, 26092479)
- the compound inhibits the reaction [Allura Red AC Dye results in decreased visual learning], in Prefrontal Cortex (PMID 30031538)
- the compound inhibits the reaction [Sodium Glutamate results in increased white fat cell proliferation], in Adipose Tissue, White (PMID 25211138)
- [[the compound binds to Zinc] which co-treated with poly(N-vinylpyrrolidine)] results in increased zinc ion homeostasis, in Serum (PMID 27501764)
- [[[the compound binds to Zinc] which co-treated with poly(N-vinylpyrrolidine)] results in increased zinc ion homeostasis] which results in increased abundance of Zinc, in Serum (PMID 27501764)
- [the compound co-treated with Zinc Acetate] results in increased zinc ion homeostasis, in Serum (PMID 27501764)
- [[the compound co-treated with Zinc Acetate] results in increased zinc ion homeostasis] which results in increased abundance of Zinc, in Serum (PMID 27501764)

Compound: Taurine (MeSH D013654)
